demethylmenaquinol-9 biosynthesis

Organisms with evidence: not recorded in this copy
Source: MetaCyc

Reactions in order:
1. all-trans-nonaprenyl diphosphate + 1,4-dihydroxy-2-naphthoate + H+ => demethylmenaquinol-9 + diphosphate + CO2 (EC 2.5.1.74; RXN-9204)
   enzyme: 1,4-dihydroxy-2-naphthoate:polyprenyltransferase, gene not recorded

Identifier: PWY-5851
Synonyms: demethylmenaquinone-9 biosynthesis
Pathway class: Demethylmenaquinol Biosynthesis
Part of: superpathway of menaquinol-9 biosynthesis; superpathway of demethylmenaquinol-9 biosynthesis
Linked pathways: 1,4-dihydroxy-2-naphthoate -> 2-carboxy-1,4-naphthoquinol biosynthesis; all-trans-nonaprenyl diphosphate -> nonaprenyl diphosphate biosynthesis I; demethylmenaquinol-9 -> menaquinol-9 biosynthesis
Expected taxonomic range: Bacteria
